# Glycerol-3-phosphate dehydrogenase [NAD+], cytoplasmic (gene GPD1, UniProt Q5EA88, BMDBP00931) (part 40 of 47)

Organism: Bos taurus

## Pathways
De Novo Triacylglycerol Biosynthesis TG(22:0/22:0/i-15:0) (SMP0109887); De Novo Triacylglycerol Biosynthesis TG(22:0/22:0/i-16:0) (SMP0109888); De Novo Triacylglycerol Biosynthesis TG(22:0/22:0/i-17:0) (SMP0109889); De Novo Triacylglycerol Biosynthesis TG(22:0/22:0/i-18:0) (SMP0109890); De Novo Triacylglycerol Biosynthesis TG(22:0/22:0/i-19:0) (SMP0109891); De Novo Triacylglycerol Biosynthesis TG(22:0/22:0/i-20:0) (SMP0109892); De Novo Triacylglycerol Biosynthesis TG(22:0/22:0/i-21:0) (SMP0109893); De Novo Triacylglycerol Biosynthesis TG(22:0/22:0/i-22:0) (SMP0109894); De Novo Triacylglycerol Biosynthesis TG(22:0/22:0/i-24:0) (SMP0109895); De Novo Triacylglycerol Biosynthesis TG(22:0/22:1(13Z)/22:1(13Z)) (SMP0076995); De Novo Triacylglycerol Biosynthesis TG(22:0/22:1(13Z)/22:2(13Z,16Z)) (SMP0076996); De Novo Triacylglycerol Biosynthesis TG(22:0/22:1(13Z)/22:4(7Z,10Z,13Z,16Z)) (SMP0076997); De Novo Triacylglycerol Biosynthesis TG(22:0/22:1(13Z)/22:5(4Z,7Z,10Z,13Z,16Z)) (SMP0076998); De Novo Triacylglycerol Biosynthesis TG(22:0/22:1(13Z)/22:5(7Z,10Z,13Z,16Z,19Z)) (SMP0076999); De Novo Triacylglycerol Biosynthesis TG(22:0/22:1(13Z)/22:6(4Z,7Z,10Z,13Z,16Z,19Z)) (SMP0077000); De Novo Triacylglycerol Biosynthesis TG(22:0/22:1(13Z)/24:0) (SMP0077001); De Novo Triacylglycerol Biosynthesis TG(22:0/22:1(13Z)/24:1(15Z)) (SMP0077002); De Novo Triacylglycerol Biosynthesis TG(22:0/22:2(13Z,16Z)/22:2(13Z,16Z)) (SMP0077003); De Novo Triacylglycerol Biosynthesis TG(22:0/22:2(13Z,16Z)/22:4(7Z,10Z,13Z,16Z)) (SMP0077004); De Novo Triacylglycerol Biosynthesis TG(22:0/22:2(13Z,16Z)/22:5(4Z,7Z,10Z,13Z,16Z)) (SMP0077005); De Novo Triacylglycerol Biosynthesis TG(22:0/22:2(13Z,16Z)/22:5(7Z,10Z,13Z,16Z,19Z)) (SMP0077006); De Novo Triacylglycerol Biosynthesis TG(22:0/22:2(13Z,16Z)/22:6(4Z,7Z,10Z,13Z,16Z,19Z)) (SMP0077007); De Novo Triacylglycerol Biosynthesis TG(22:0/22:2(13Z,16Z)/24:0) (SMP0077008); De Novo Triacylglycerol Biosynthesis TG(22:0/22:2(13Z,16Z)/24:1(15Z)) (SMP0077009); De Novo Triacylglycerol Biosynthesis TG(22:0/22:4(7Z,10Z,13Z,16Z)/22:4(7Z,10Z,13Z,16Z)) (SMP0077010); De Novo Triacylglycerol Biosynthesis TG(22:0/22:4(7Z,10Z,13Z,16Z)/22:5(4Z,7Z,10Z,13Z,16Z)) (SMP0077011); De Novo Triacylglycerol Biosynthesis TG(22:0/22:4(7Z,10Z,13Z,16Z)/22:5(7Z,10Z,13Z,16Z,19Z)) (SMP0077012); De Novo Triacylglycerol Biosynthesis TG(22:0/22:4(7Z,10Z,13Z,16Z)/22:6(4Z,7Z,10Z,13Z,16Z,19Z)) (SMP0077013); De Novo Triacylglycerol Biosynthesis TG(22:0/22:4(7Z,10Z,13Z,16Z)/24:0) (SMP0077014); De Novo Triacylglycerol Biosynthesis TG(22:0/22:4(7Z,10Z,13Z,16Z)/24:1(15Z)) (SMP0077015); De Novo Triacylglycerol Biosynthesis TG(22:0/22:5(4Z,7Z,10Z,13Z,16Z)/22:5(4Z,7Z,10Z,13Z,16Z)) (SMP0077016); De Novo Triacylglycerol Biosynthesis TG(22:0/22:5(4Z,7Z,10Z,13Z,16Z)/22:5(7Z,10Z,13Z,16Z,19Z)) (SMP0077017); De Novo Triacylglycerol Biosynthesis TG(22:0/22:5(4Z,7Z,10Z,13Z,16Z)/22:6(4Z,7Z,10Z,13Z,16Z,19Z)) (SMP0077018); De Novo Triacylglycerol Biosynthesis TG(22:0/22:5(4Z,7Z,10Z,13Z,16Z)/24:0) (SMP0077019); De Novo Triacylglycerol Biosynthesis TG(22:0/22:5(4Z,7Z,10Z,13Z,16Z)/24:1(15Z)) (SMP0077020); De Novo Triacylglycerol Biosynthesis TG(22:0/22:5(7Z,10Z,13Z,16Z,19Z)/22:5(7Z,10Z,13Z,16Z,19Z)) (SMP0077021); De Novo Triacylglycerol Biosynthesis TG(22:0/22:5(7Z,10Z,13Z,16Z,19Z)/22:6(4Z,7Z,10Z,13Z,16Z,19Z)) (SMP0077022); De Novo Triacylglycerol Biosynthesis TG(22:0/22:5(7Z,10Z,13Z,16Z,19Z)/24:0) (SMP0077023); De Novo Triacylglycerol Biosynthesis TG(22:0/22:5(7Z,10Z,13Z,16Z,19Z)/24:1(15Z)) (SMP0077024); De Novo Triacylglycerol Biosynthesis TG(22:0/22:6(4Z,7Z,10Z,13Z,16Z,19Z)/22:6(4Z,7Z,10Z,13Z,16Z,19Z)) (SMP0077025); De Novo Triacylglycerol Biosynthesis TG(22:0/22:6(4Z,7Z,10Z,13Z,16Z,19Z)/24:0) (SMP0077026); De Novo Triacylglycerol Biosynthesis TG(22:0/22:6(4Z,7Z,10Z,13Z,16Z,19Z)/24:1(15Z)) (SMP0077027); De Novo Triacylglycerol Biosynthesis TG(22:0/24:0/24:0) (SMP0077028); De Novo Triacylglycerol Biosynthesis TG(22:0/24:0/24:1(15Z)) (SMP0077029); De Novo Triacylglycerol Biosynthesis TG(22:0/24:1(15Z)/24:1(15Z)) (SMP0077030); De Novo Triacylglycerol Biosynthesis TG(22:0/8:0/10:0) (SMP0108416); De Novo Triacylglycerol Biosynthesis TG(22:0/8:0/14:0) (SMP0108418); De Novo Triacylglycerol Biosynthesis TG(22:0/8:0/16:0) (SMP0108427); De Novo Triacylglycerol Biosynthesis TG(22:0/8:0/8:0) (SMP0108429); De Novo Triacylglycerol Biosynthesis TG(22:0/8:0/a-13:0) (SMP0109896); De Novo Triacylglycerol Biosynthesis TG(22:0/8:0/a-15:0) (SMP0109897); De Novo Triacylglycerol Biosynthesis TG(22:0/8:0/a-17:0) (SMP0109898); De Novo Triacylglycerol Biosynthesis TG(22:0/8:0/a-21:0) (SMP0109899); De Novo Triacylglycerol Biosynthesis TG(22:0/8:0/a-25:0) (SMP0109900); De Novo Triacylglycerol Biosynthesis TG(22:0/8:0/i-12:0) (SMP0109901); De Novo Triacylglycerol Biosynthesis TG(22:0/8:0/i-13:0) (SMP0109902); De Novo Triacylglycerol Biosynthesis TG(22:0/8:0/i-14:0) (SMP0109903); De Novo Triacylglycerol Biosynthesis TG(22:0/8:0/i-15:0) (SMP0109904); De Novo Triacylglycerol Biosynthesis TG(22:0/8:0/i-16:0) (SMP0109905); De Novo Triacylglycerol Biosynthesis TG(22:0/8:0/i-17:0) (SMP0109906); De Novo Triacylglycerol Biosynthesis TG(22:0/8:0/i-18:0) (SMP0109907); De Novo Triacylglycerol Biosynthesis TG(22:0/8:0/i-19:0) (SMP0109908); De Novo Triacylglycerol Biosynthesis TG(22:0/8:0/i-20:0) (SMP0109909); De Novo Triacylglycerol Biosynthesis TG(22:0/8:0/i-21:0) (SMP0109910); De Novo Triacylglycerol Biosynthesis TG(22:0/8:0/i-22:0) (SMP0109911); De Novo Triacylglycerol Biosynthesis TG(22:0/8:0/i-24:0) (SMP0109912); De Novo Triacylglycerol Biosynthesis TG(22:0/a-13:0/a-13:0) (SMP0109913); De Novo Triacylglycerol Biosynthesis TG(22:0/a-13:0/a-15:0) (SMP0109914); De Novo Triacylglycerol Biosynthesis TG(22:0/a-13:0/a-17:0) (SMP0109915); De Novo Triacylglycerol Biosynthesis TG(22:0/a-13:0/a-21:0) (SMP0109916); De Novo Triacylglycerol Biosynthesis TG(22:0/a-13:0/a-25:0) (SMP0109917); De Novo Triacylglycerol Biosynthesis TG(22:0/a-13:0/i-12:0) (SMP0109918); De Novo Triacylglycerol Biosynthesis TG(22:0/a-13:0/i-13:0) (SMP0109919); De Novo Triacylglycerol Biosynthesis TG(22:0/a-13:0/i-14:0) (SMP0109920); De Novo Triacylglycerol Biosynthesis TG(22:0/a-13:0/i-15:0) (SMP0109921); De Novo Triacylglycerol Biosynthesis TG(22:0/a-13:0/i-16:0) (SMP0109922); De Novo Triacylglycerol Biosynthesis TG(22:0/a-13:0/i-17:0) (SMP0109923); De Novo Triacylglycerol Biosynthesis TG(22:0/a-13:0/i-18:0) (SMP0109924); De Novo Triacylglycerol Biosynthesis TG(22:0/a-13:0/i-19:0) (SMP0109925); De Novo Triacylglycerol Biosynthesis TG(22:0/a-13:0/i-20:0) (SMP0109926); De Novo Triacylglycerol Biosynthesis TG(22:0/a-13:0/i-21:0) (SMP0109927); De Novo Triacylglycerol Biosynthesis TG(22:0/a-13:0/i-22:0) (SMP0109928); De Novo Triacylglycerol Biosynthesis TG(22:0/a-13:0/i-24:0) (SMP0109929); De Novo Triacylglycerol Biosynthesis TG(22:0/a-15:0/a-15:0) (SMP0109930); De Novo Triacylglycerol Biosynthesis TG(22:0/a-15:0/a-17:0) (SMP0109931); De Novo Triacylglycerol Biosynthesis TG(22:0/a-15:0/a-21:0) (SMP0109932); De Novo Triacylglycerol Biosynthesis TG(22:0/a-15:0/a-25:0) (SMP0109933); De Novo Triacylglycerol Biosynthesis TG(22:0/a-15:0/i-12:0) (SMP0109934); De Novo Triacylglycerol Biosynthesis TG(22:0/a-15:0/i-13:0) (SMP0109935); De Novo Triacylglycerol Biosynthesis TG(22:0/a-15:0/i-14:0) (SMP0109936); De Novo Triacylglycerol Biosynthesis TG(22:0/a-15:0/i-15:0) (SMP0109937); De Novo Triacylglycerol Biosynthesis TG(22:0/a-15:0/i-16:0) (SMP0109938); De Novo Triacylglycerol Biosynthesis TG(22:0/a-15:0/i-17:0) (SMP0109939); De Novo Triacylglycerol Biosynthesis TG(22:0/a-15:0/i-18:0) (SMP0109940); De Novo Triacylglycerol Biosynthesis TG(22:0/a-15:0/i-19:0) (SMP0109941); De Novo Triacylglycerol Biosynthesis TG(22:0/a-15:0/i-20:0) (SMP0109942); De Novo Triacylglycerol Biosynthesis TG(22:0/a-15:0/i-21:0) (SMP0109943); De Novo Triacylglycerol Biosynthesis TG(22:0/a-15:0/i-22:0) (SMP0109944); De Novo Triacylglycerol Biosynthesis TG(22:0/a-15:0/i-24:0) (SMP0109945); De Novo Triacylglycerol Biosynthesis TG(22:0/a-17:0/a-17:0) (SMP0109946); De Novo Triacylglycerol Biosynthesis TG(22:0/a-17:0/a-21:0) (SMP0109947); De Novo Triacylglycerol Biosynthesis TG(22:0/a-17:0/a-25:0) (SMP0109948); De Novo Triacylglycerol Biosynthesis TG(22:0/a-17:0/i-12:0) (SMP0109949); De Novo Triacylglycerol Biosynthesis TG(22:0/a-17:0/i-13:0) (SMP0109950); De Novo Triacylglycerol Biosynthesis TG(22:0/a-17:0/i-14:0) (SMP0109951); De Novo Triacylglycerol Biosynthesis TG(22:0/a-17:0/i-15:0) (SMP0109952); De Novo Triacylglycerol Biosynthesis TG(22:0/a-17:0/i-16:0) (SMP0109953); De Novo Triacylglycerol Biosynthesis TG(22:0/a-17:0/i-17:0) (SMP0109954); De Novo Triacylglycerol Biosynthesis TG(22:0/a-17:0/i-18:0) (SMP0109955); De Novo Triacylglycerol Biosynthesis TG(22:0/a-17:0/i-19:0) (SMP0109956); De Novo Triacylglycerol Biosynthesis TG(22:0/a-17:0/i-20:0) (SMP0109957); De Novo Triacylglycerol Biosynthesis TG(22:0/a-17:0/i-21:0) (SMP0109958); De Novo Triacylglycerol Biosynthesis TG(22:0/a-17:0/i-22:0) (SMP0109959); De Novo Triacylglycerol Biosynthesis TG(22:0/a-17:0/i-24:0) (SMP0109960); De Novo Triacylglycerol Biosynthesis TG(22:0/a-21:0/a-21:0) (SMP0109961); De Novo Triacylglycerol Biosynthesis TG(22:0/a-21:0/a-25:0) (SMP0109962); De Novo Triacylglycerol Biosynthesis TG(22:0/a-21:0/i-12:0) (SMP0109963); De Novo Triacylglycerol Biosynthesis TG(22:0/a-21:0/i-13:0) (SMP0109964); De Novo Triacylglycerol Biosynthesis TG(22:0/a-21:0/i-14:0) (SMP0109965); De Novo Triacylglycerol Biosynthesis TG(22:0/a-21:0/i-15:0) (SMP0109966); De Novo Triacylglycerol Biosynthesis TG(22:0/a-21:0/i-16:0) (SMP0109967); De Novo Triacylglycerol Biosynthesis TG(22:0/a-21:0/i-17:0) (SMP0109968); De Novo Triacylglycerol Biosynthesis TG(22:0/a-21:0/i-18:0) (SMP0109969); De Novo Triacylglycerol Biosynthesis TG(22:0/a-21:0/i-19:0) (SMP0109970); De Novo Triacylglycerol Biosynthesis TG(22:0/a-21:0/i-20:0) (SMP0109971); De Novo Triacylglycerol Biosynthesis TG(22:0/a-21:0/i-21:0) (SMP0109972); De Novo Triacylglycerol Biosynthesis TG(22:0/a-21:0/i-22:0) (SMP0109973); De Novo Triacylglycerol Biosynthesis TG(22:0/a-21:0/i-24:0) (SMP0109974); De Novo Triacylglycerol Biosynthesis TG(22:0/a-25:0/a-25:0) (SMP0109975); De Novo Triacylglycerol Biosynthesis TG(22:0/a-25:0/i-12:0) (SMP0109976); De Novo Triacylglycerol Biosynthesis TG(22:0/a-25:0/i-13:0) (SMP0109977); De Novo Triacylglycerol Biosynthesis TG(22:0/a-25:0/i-14:0) (SMP0109978); De Novo Triacylglycerol Biosynthesis TG(22:0/a-25:0/i-15:0) (SMP0109979); De Novo Triacylglycerol Biosynthesis TG(22:0/a-25:0/i-16:0) (SMP0109980); De Novo Triacylglycerol Biosynthesis TG(22:0/a-25:0/i-17:0) (SMP0109981); De Novo Triacylglycerol Biosynthesis TG(22:0/a-25:0/i-18:0) (SMP0109982); De Novo Triacylglycerol Biosynthesis TG(22:0/a-25:0/i-19:0) (SMP0109983); De Novo Triacylglycerol Biosynthesis TG(22:0/a-25:0/i-20:0) (SMP0109984); De Novo Triacylglycerol Biosynthesis TG(22:0/a-25:0/i-21:0) (SMP0109985); De Novo Triacylglycerol Biosynthesis TG(22:0/a-25:0/i-22:0) (SMP0109986); De Novo Triacylglycerol Biosynthesis TG(22:0/a-25:0/i-24:0) (SMP0109987); De Novo Triacylglycerol Biosynthesis TG(22:0/i-12:0/i-12:0) (SMP0109988); De Novo Triacylglycerol Biosynthesis TG(22:0/i-12:0/i-13:0) (SMP0109989); De Novo Triacylglycerol Biosynthesis TG(22:0/i-12:0/i-14:0) (SMP0109990); De Novo Triacylglycerol Biosynthesis TG(22:0/i-12:0/i-15:0) (SMP0109991); De Novo Triacylglycerol Biosynthesis TG(22:0/i-12:0/i-16:0) (SMP0109992); De Novo Triacylglycerol Biosynthesis TG(22:0/i-12:0/i-17:0) (SMP0109993); De Novo Triacylglycerol Biosynthesis TG(22:0/i-12:0/i-18:0) (SMP0109994); De Novo Triacylglycerol Biosynthesis TG(22:0/i-12:0/i-19:0) (SMP0109995); De Novo Triacylglycerol Biosynthesis TG(22:0/i-12:0/i-20:0) (SMP0109996); De Novo Triacylglycerol Biosynthesis TG(22:0/i-12:0/i-21:0) (SMP0109997); De Novo Triacylglycerol Biosynthesis TG(22:0/i-12:0/i-22:0) (SMP0109998); De Novo Triacylglycerol Biosynthesis TG(22:0/i-12:0/i-24:0) (SMP0109999); De Novo Triacylglycerol Biosynthesis TG(22:0/i-13:0/i-13:0) (SMP0110000); De Novo Triacylglycerol Biosynthesis TG(22:0/i-13:0/i-14:0) (SMP0110001); De Novo Triacylglycerol Biosynthesis TG(22:0/i-13:0/i-15:0) (SMP0110002); De Novo Triacylglycerol Biosynthesis TG(22:0/i-13:0/i-16:0) (SMP0110003); De Novo Triacylglycerol Biosynthesis TG(22:0/i-13:0/i-17:0) (SMP0110004); De Novo Triacylglycerol Biosynthesis TG(22:0/i-13:0/i-18:0) (SMP0110005); De Novo Triacylglycerol Biosynthesis TG(22:0/i-13:0/i-19:0) (SMP0110006); De Novo Triacylglycerol Biosynthesis TG(22:0/i-13:0/i-20:0) (SMP0110007); De Novo Triacylglycerol Biosynthesis TG(22:0/i-13:0/i-21:0) (SMP0110008); De Novo Triacylglycerol Biosynthesis TG(22:0/i-13:0/i-22:0) (SMP0110009); De Novo Triacylglycerol Biosynthesis TG(22:0/i-13:0/i-24:0) (SMP0110010); De Novo Triacylglycerol Biosynthesis TG(22:0/i-14:0/i-14:0) (SMP0110011); De Novo Triacylglycerol Biosynthesis TG(22:0/i-14:0/i-15:0) (SMP0110012); De Novo Triacylglycerol Biosynthesis TG(22:0/i-14:0/i-16:0) (SMP0110013); De Novo Triacylglycerol Biosynthesis TG(22:0/i-14:0/i-17:0) (SMP0110014); De Novo Triacylglycerol Biosynthesis TG(22:0/i-14:0/i-18:0) (SMP0110015); De Novo Triacylglycerol Biosynthesis TG(22:0/i-14:0/i-19:0) (SMP0110016); De Novo Triacylglycerol Biosynthesis TG(22:0/i-14:0/i-20:0) (SMP0110017); De Novo Triacylglycerol Biosynthesis TG(22:0/i-14:0/i-21:0) (SMP0110018); De Novo Triacylglycerol Biosynthesis TG(22:0/i-14:0/i-22:0) (SMP0110019); De Novo Triacylglycerol Biosynthesis TG(22:0/i-14:0/i-24:0) (SMP0110020); De Novo Triacylglycerol Biosynthesis TG(22:0/i-15:0/i-15:0) (SMP0110021); De Novo Triacylglycerol Biosynthesis TG(22:0/i-15:0/i-16:0) (SMP0110022); De Novo Triacylglycerol Biosynthesis TG(22:0/i-15:0/i-17:0) (SMP0110023); De Novo Triacylglycerol Biosynthesis TG(22:0/i-15:0/i-18:0) (SMP0110024); De Novo Triacylglycerol Biosynthesis TG(22:0/i-15:0/i-19:0) (SMP0110025); De Novo Triacylglycerol Biosynthesis TG(22:0/i-15:0/i-20:0) (SMP0110026); De Novo Triacylglycerol Biosynthesis TG(22:0/i-15:0/i-21:0) (SMP0110027); De Novo Triacylglycerol Biosynthesis TG(22:0/i-15:0/i-22:0) (SMP0110028); De Novo Triacylglycerol Biosynthesis TG(22:0/i-15:0/i-24:0) (SMP0110029); De Novo Triacylglycerol Biosynthesis TG(22:0/i-16:0/i-16:0) (SMP0110030); De Novo Triacylglycerol Biosynthesis TG(22:0/i-16:0/i-17:0) (SMP0110031); De Novo Triacylglycerol Biosynthesis TG(22:0/i-16:0/i-18:0) (SMP0110032); De Novo Triacylglycerol Biosynthesis TG(22:0/i-16:0/i-19:0) (SMP0110033); De Novo Triacylglycerol Biosynthesis TG(22:0/i-16:0/i-20:0) (SMP0110034); De Novo Triacylglycerol Biosynthesis TG(22:0/i-16:0/i-21:0) (SMP0110035); De Novo Triacylglycerol Biosynthesis TG(22:0/i-16:0/i-22:0) (SMP0110036); De Novo Triacylglycerol Biosynthesis TG(22:0/i-16:0/i-24:0) (SMP0110037); De Novo Triacylglycerol Biosynthesis TG(22:0/i-17:0/i-17:0) (SMP0110038); De Novo Triacylglycerol Biosynthesis TG(22:0/i-17:0/i-18:0) (SMP0110039); De Novo Triacylglycerol Biosynthesis TG(22:0/i-17:0/i-19:0) (SMP0110040); De Novo Triacylglycerol Biosynthesis TG(22:0/i-17:0/i-20:0) (SMP0110041); De Novo Triacylglycerol Biosynthesis TG(22:0/i-17:0/i-21:0) (SMP0110042); De Novo Triacylglycerol Biosynthesis TG(22:0/i-17:0/i-22:0) (SMP0110043); De Novo Triacylglycerol Biosynthesis TG(22:0/i-17:0/i-24:0) (SMP0110044); De Novo Triacylglycerol Biosynthesis TG(22:0/i-18:0/i-18:0) (SMP0110045); De Novo Triacylglycerol Biosynthesis TG(22:0/i-18:0/i-19:0) (SMP0110046); De Novo Triacylglycerol Biosynthesis TG(22:0/i-18:0/i-20:0) (SMP0110047); De Novo Triacylglycerol Biosynthesis TG(22:0/i-18:0/i-21:0) (SMP0110048); De Novo Triacylglycerol Biosynthesis TG(22:0/i-18:0/i-22:0) (SMP0110049); De Novo Triacylglycerol Biosynthesis TG(22:0/i-18:0/i-24:0) (SMP0110050); De Novo Triacylglycerol Biosynthesis TG(22:0/i-19:0/i-19:0) (SMP0110051); De Novo Triacylglycerol Biosynthesis TG(22:0/i-19:0/i-20:0) (SMP0110052); De Novo Triacylglycerol Biosynthesis TG(22:0/i-19:0/i-21:0) (SMP0110053); De Novo Triacylglycerol Biosynthesis TG(22:0/i-19:0/i-22:0) (SMP0110054); De Novo Triacylglycerol Biosynthesis TG(22:0/i-19:0/i-24:0) (SMP0110055); De Novo Triacylglycerol Biosynthesis TG(22:0/i-20:0/i-20:0) (SMP0110056); De Novo Triacylglycerol Biosynthesis TG(22:0/i-20:0/i-21:0) (SMP0110057); De Novo Triacylglycerol Biosynthesis TG(22:0/i-20:0/i-22:0) (SMP0110058); De Novo Triacylglycerol Biosynthesis TG(22:0/i-20:0/i-24:0) (SMP0110059); De Novo Triacylglycerol Biosynthesis TG(22:0/i-21:0/i-21:0) (SMP0110060); De Novo Triacylglycerol Biosynthesis TG(22:0/i-21:0/i-22:0) (SMP0110061); De Novo Triacylglycerol Biosynthesis TG(22:0/i-21:0/i-24:0) (SMP0110062); De Novo Triacylglycerol Biosynthesis TG(22:0/i-22:0/i-22:0) (SMP0110063); De Novo Triacylglycerol Biosynthesis TG(22:0/i-22:0/i-24:0) (SMP0110064); De Novo Triacylglycerol Biosynthesis TG(22:0/i-24:0/i-24:0) (SMP0110065); De Novo Triacylglycerol Biosynthesis TG(22:1(13Z)/19:2(10Z,13Z)/22:6(4Z,7Z,10Z,13Z,16Z,19Z)) (SMP0108540); De Novo Triacylglycerol Biosynthesis TG(22:1(13Z)/22:1(13Z)/22:1(13Z)) (SMP0077031); De Novo Triacylglycerol Biosynthesis TG(22:1(13Z)/22:1(13Z)/22:2(13Z,16Z)) (SMP0077032); De Novo Triacylglycerol Biosynthesis TG(22:1(13Z)/22:1(13Z)/22:4(7Z,10Z,13Z,16Z)) (SMP0077033); De Novo Triacylglycerol Biosynthesis TG(22:1(13Z)/22:1(13Z)/22:5(4Z,7Z,10Z,13Z,16Z)) (SMP0077034); De Novo Triacylglycerol Biosynthesis TG(22:1(13Z)/22:1(13Z)/22:5(7Z,10Z,13Z,16Z,19Z)) (SMP0077035); De Novo Triacylglycerol Biosynthesis TG(22:1(13Z)/22:1(13Z)/22:6(4Z,7Z,10Z,13Z,16Z,19Z)) (SMP0077036); De Novo Triacylglycerol Biosynthesis TG(22:1(13Z)/22:1(13Z)/24:0) (SMP0077037); De Novo Triacylglycerol Biosynthesis TG(22:1(13Z)/22:1(13Z)/24:1(15Z)) (SMP0077038); De Novo Triacylglycerol Biosynthesis TG(22:1(13Z)/22:2(13Z,16Z)/22:2(13Z,16Z)) (SMP0077039); De Novo Triacylglycerol Biosynthesis TG(22:1(13Z)/22:2(13Z,16Z)/22:4(7Z,10Z,13Z,16Z)) (SMP0077040); De Novo Triacylglycerol Biosynthesis TG(22:1(13Z)/22:2(13Z,16Z)/22:5(4Z,7Z,10Z,13Z,16Z)) (SMP0077041); De Novo Triacylglycerol Biosynthesis TG(22:1(13Z)/22:2(13Z,16Z)/22:5(7Z,10Z,13Z,16Z,19Z)) (SMP0077042); De Novo Triacylglycerol Biosynthesis TG(22:1(13Z)/22:2(13Z,16Z)/22:6(4Z,7Z,10Z,13Z,16Z,19Z)) (SMP0077043); De Novo Triacylglycerol Biosynthesis TG(22:1(13Z)/22:2(13Z,16Z)/24:0) (SMP0077044); De Novo Triacylglycerol Biosynthesis TG(22:1(13Z)/22:2(13Z,16Z)/24:1(15Z)) (SMP0077045); De Novo Triacylglycerol Biosynthesis TG(22:1(13Z)/22:4(7Z,10Z,13Z,16Z)/22:4(7Z,10Z,13Z,16Z)) (SMP0077046); De Novo Triacylglycerol Biosynthesis TG(22:1(13Z)/22:4(7Z,10Z,13Z,16Z)/22:5(4Z,7Z,10Z,13Z,16Z)) (SMP0077047); De Novo Triacylglycerol Biosynthesis TG(22:1(13Z)/22:4(7Z,10Z,13Z,16Z)/22:5(7Z,10Z,13Z,16Z,19Z)) (SMP0077048); De Novo Triacylglycerol Biosynthesis TG(22:1(13Z)/22:4(7Z,10Z,13Z,16Z)/22:6(4Z,7Z,10Z,13Z,16Z,19Z)) (SMP0077049); De Novo Triacylglycerol Biosynthesis TG(22:1(13Z)/22:4(7Z,10Z,13Z,16Z)/24:0) (SMP0077050); De Novo Triacylglycerol Biosynthesis TG(22:1(13Z)/22:4(7Z,10Z,13Z,16Z)/24:1(15Z)) (SMP0077051); De Novo Triacylglycerol Biosynthesis TG(22:1(13Z)/22:5(4Z,7Z,10Z,13Z,16Z)/22:5(4Z,7Z,10Z,13Z,16Z)) (SMP0077052); De Novo Triacylglycerol Biosynthesis TG(22:1(13Z)/22:5(4Z,7Z,10Z,13Z,16Z)/22:5(7Z,10Z,13Z,16Z,19Z)) (SMP0077053); De Novo Triacylglycerol Biosynthesis TG(22:1(13Z)/22:5(4Z,7Z,10Z,13Z,16Z)/22:6(4Z,7Z,10Z,13Z,16Z,19Z)) (SMP0077054); De Novo Triacylglycerol Biosynthesis TG(22:1(13Z)/22:5(4Z,7Z,10Z,13Z,16Z)/24:0) (SMP0077055); De Novo Triacylglycerol Biosynthesis TG(22:1(13Z)/22:5(4Z,7Z,10Z,13Z,16Z)/24:1(15Z)) (SMP0077056); De Novo Triacylglycerol Biosynthesis TG(22:1(13Z)/22:5(7Z,10Z,13Z,16Z,19Z)/22:5(7Z,10Z,13Z,16Z,19Z)) (SMP0077057); De Novo Triacylglycerol Biosynthesis TG(22:1(13Z)/22:5(7Z,10Z,13Z,16Z,19Z)/22:6(4Z,7Z,10Z,13Z,16Z,19Z)) (SMP0077058); De Novo Triacylglycerol Biosynthesis TG(22:1(13Z)/22:5(7Z,10Z,13Z,16Z,19Z)/24:0) (SMP0077059); De Novo Triacylglycerol Biosynthesis TG(22:1(13Z)/22:5(7Z,10Z,13Z,16Z,19Z)/24:1(15Z)) (SMP0077060); De Novo Triacylglycerol Biosynthesis TG(22:1(13Z)/22:6(4Z,7Z,10Z,13Z,16Z,19Z)/22:6(4Z,7Z,10Z,13Z,16Z,19Z)) (SMP0077061); De Novo Triacylglycerol Biosynthesis TG(22:1(13Z)/22:6(4Z,7Z,10Z,13Z,16Z,19Z)/24:0) (SMP0077062); De Novo Triacylglycerol Biosynthesis TG(22:1(13Z)/22:6(4Z,7Z,10Z,13Z,16Z,19Z)/24:1(15Z)) (SMP0077063); De Novo Triacylglycerol Biosynthesis TG(22:1(13Z)/24:0/24:0) (SMP0077064); De Novo Triacylglycerol Biosynthesis TG(22:1(13Z)/24:0/24:1(15Z)) (SMP0077065); De Novo Triacylglycerol Biosynthesis TG(22:1(13Z)/24:1(15Z)/24:1(15Z)) (SMP0077066); De Novo Triacylglycerol Biosynthesis TG(22:2(13Z,16Z)/22:2(13Z,16Z)/22:2(13Z,16Z)) (SMP0077067); De Novo Triacylglycerol Biosynthesis TG(22:2(13Z,16Z)/22:2(13Z,16Z)/22:4(7Z,10Z,13Z,16Z)) (SMP0077068); De Novo Triacylglycerol Biosynthesis TG(22:2(13Z,16Z)/22:2(13Z,16Z)/22:5(4Z,7Z,10Z,13Z,16Z)) (SMP0077069); De Novo Triacylglycerol Biosynthesis TG(22:2(13Z,16Z)/22:2(13Z,16Z)/22:5(7Z,10Z,13Z,16Z,19Z)) (SMP0077070); De Novo Triacylglycerol Biosynthesis TG(22:2(13Z,16Z)/22:2(13Z,16Z)/22:6(4Z,7Z,10Z,13Z,16Z,19Z)) (SMP0077071); De Novo Triacylglycerol Biosynthesis TG(22:2(13Z,16Z)/22:2(13Z,16Z)/24:0) (SMP0077072); De Novo Triacylglycerol Biosynthesis TG(22:2(13Z,16Z)/22:2(13Z,16Z)/24:1(15Z)) (SMP0077073); De Novo Triacylglycerol Biosynthesis TG(22:2(13Z,16Z)/22:4(7Z,10Z,13Z,16Z)/22:4(7Z,10Z,13Z,16Z)) (SMP0077074); De Novo Triacylglycerol Biosynthesis TG(22:2(13Z,16Z)/22:4(7Z,10Z,13Z,16Z)/22:5(4Z,7Z,10Z,13Z,16Z)) (SMP0077075); De Novo Triacylglycerol Biosynthesis TG(22:2(13Z,16Z)/22:4(7Z,10Z,13Z,16Z)/22:5(7Z,10Z,13Z,16Z,19Z)) (SMP0077076); De Novo Triacylglycerol Biosynthesis TG(22:2(13Z,16Z)/22:4(7Z,10Z,13Z,16Z)/22:6(4Z,7Z,10Z,13Z,16Z,19Z)) (SMP0077077); De Novo Triacylglycerol Biosynthesis TG(22:2(13Z,16Z)/22:4(7Z,10Z,13Z,16Z)/24:0) (SMP0077078); De Novo Triacylglycerol Biosynthesis TG(22:2(13Z,16Z)/22:4(7Z,10Z,13Z,16Z)/24:1(15Z)) (SMP0077079); De Novo Triacylglycerol Biosynthesis TG(22:2(13Z,16Z)/22:5(4Z,7Z,10Z,13Z,16Z)/22:5(4Z,7Z,10Z,13Z,16Z)) (SMP0077080); De Novo Triacylglycerol Biosynthesis TG(22:2(13Z,16Z)/22:5(4Z,7Z,10Z,13Z,16Z)/22:5(7Z,10Z,13Z,16Z,19Z)) (SMP0077081); De Novo Triacylglycerol Biosynthesis TG(22:2(13Z,16Z)/22:5(4Z,7Z,10Z,13Z,16Z)/22:6(4Z,7Z,10Z,13Z,16Z,19Z)) (SMP0077082); De Novo Triacylglycerol Biosynthesis TG(22:2(13Z,16Z)/22:5(4Z,7Z,10Z,13Z,16Z)/24:0) (SMP0077083); De Novo Triacylglycerol Biosynthesis TG(22:2(13Z,16Z)/22:5(4Z,7Z,10Z,13Z,16Z)/24:1(15Z)) (SMP0077084); De Novo Triacylglycerol Biosynthesis TG(22:2(13Z,16Z)/22:5(7Z,10Z,13Z,16Z,19Z)/22:5(7Z,10Z,13Z,16Z,19Z)) (SMP0077085); De Novo Triacylglycerol Biosynthesis TG(22:2(13Z,16Z)/22:5(7Z,10Z,13Z,16Z,19Z)/22:6(4Z,7Z,10Z,13Z,16Z,19Z)) (SMP0077086); De Novo Triacylglycerol Biosynthesis TG(22:2(13Z,16Z)/22:5(7Z,10Z,13Z,16Z,19Z)/24:0) (SMP0077087); De Novo Triacylglycerol Biosynthesis TG(22:2(13Z,16Z)/22:5(7Z,10Z,13Z,16Z,19Z)/24:1(15Z)) (SMP0077088); De Novo Triacylglycerol Biosynthesis TG(22:2(13Z,16Z)/22:6(4Z,7Z,10Z,13Z,16Z,19Z)/22:6(4Z,7Z,10Z,13Z,16Z,19Z)) (SMP0077089); De Novo Triacylglycerol Biosynthesis TG(22:2(13Z,16Z)/22:6(4Z,7Z,10Z,13Z,16Z,19Z)/24:0) (SMP0077090)